# Frontal cortex
Organism: Homo sapiens
Source: UniProt tissue, tissue

Members (35):
1. APLN, APOE, ATP6V0E2, BACE2, C5AR2, C9orf72, CELF2, CELF4, DHCR24, EIF4H, EZR, GPER1, GPR20, GPR21, GPR45, GPR62, GPR63, HTR2B, LPAR4, LPAR5, MCHR1, NOVA1, NPBWR1, OXGR1, PAFAH2, RBM4, SBF1, SH3GL2, SLC1A3, SLC6A7, SZT2, TAAR2, TAAR6, TMEM106B, UGP2